MNXR174954: oligopeptide-transporting ATPase

Reaction: H(+) [side 1] + ADP [side 1] + Glu-Glu [side 1] + phosphate [side 1] = ATP [side 1] + Glu-Glu [side 2] + H2O [side 1]
Mass and charge balanced. Transport between compartments.
EC numbers: 3.6.3.23 (Transferred entry: 7.4.2.6)

The same reaction in each source database:
- ModelSEED rxn18642 (oligopeptide-transporting ATPase; 3.6.3.23-RXN.ce.metaexp.CPD-13219_CPD-13219; ATP phosphohydrolase (oligopeptide-importing); oligopeptide permease): H2O [inside] + ATP [inside] + Glu-Glu [outside] = ADP [inside] + Phosphate [inside] + H+ [inside] + Glu-Glu [inside]
